EC 3.4.19.15: desampylase (BRENDA)

Miranda, H.V.; Antelmann, H.; Hepowit, N.; Chavarria, N.E.; Krause, D.J.; Pritz, J.R.; Bไsell, K.; Becher, D.; Humbard, M.A.; Brocchieri, L.; Maupin-Furlow, J.A. Archaeal ubiquitin-like SAMP3 is isopeptide-linked to proteins via a UbaA-dependent mechanism (2013), Mol. Cell. Proteomics, 13, 220-239.
Organisms: Haloferax volcanii, Haloferax volcanii DSM 3757
Protein: HVO_2505 (D4GTS4) [Haloferax volcanii, Haloferax volcanii DSM 3757]
Substrates and products: JAMM1 is a metalloprotease with relatively broad substrate specificity, able to cleave a wide variety of proteins conjugated to SAMP3 as well as SAMP1/2 [Haloferax volcanii, Haloferax volcanii DSM 3757]; N6-[SAMP3]-[MoaE]-L-lysine + H2O -> [MoaE]-L-lysine + SAMP3 (MoaE, i.e. molybdopterin synthase large subunit homolog; product: SAMP3 protein conjugates are dependent on the ubiquitin-activating E1 enzyme homolog of archaea (UbaA) for synthesis and are cleaved by the JAMM/MPN+ domain metalloprotease JAMM1) [Haloferax volcanii, Haloferax volcanii DSM 3757]
Inhibitors (-): EDTA (inactivation) [Haloferax volcanii]
Names used: HVO_2505 [Haloferax volcanii]; JAMM1 [Haloferax volcanii]

Hepowit, N.L.; Uthandi, S.; Miranda, H.V.; Toniutti, M.; Prunetti, L.; Olivarez, O.; De Vera, I.M.; Fanucci, G.E.; Chen, S.; Maupin-Furlow, J.A. Archaeal JAB1/MPN/MOV34 metalloenzyme (HvJAMM1) cleaves ubiquitin-like small archaeal modifier proteins (SAMPs) from protein-conjugates (2012), Mol. Microbiol., 86, 971-987.
Organisms: Haloferax volcanii, Haloferax volcanii DSM 3757
Protein: HVO_2505 (D4GTS4) [Haloferax volcanii, Haloferax volcanii DSM 3757]
Natural substrates and products: N6-SAMP1-[molybdopterin synthase MoaE]-L-lysine + H2O -> SAMP1 + [molybdopterin synthase MoaE]-L-lysine [Haloferax volcanii, Haloferax volcanii DSM 3757]
Substrates and products: the enzyme can cleave proteins attached to SAMP1 by linear and isopeptide bonds. The enzyme is inactive in hydrolyzing the amide bond that links aminomethylcoumarin to the C-terminus of monomeric ubiquinone or diglycine [Haloferax volcanii, Haloferax volcanii DSM 3757]; N6-SAMP1-[molybdopterin synthase MoaE]-L-lysine + H2O -> SAMP1 + [molybdopterin synthase MoaE]-L-lysine (the enzyme cleaves isopeptide-liked SAMP1 from molybdopterin synthase MoaE. It also cleaves linear fusions of SAMP to molybdopterin synthase MoaE) [Haloferax volcanii, Haloferax volcanii DSM 3757]; N6-SAMP1-[protein]-L-lysine + H2O -> SAMP1 + [protein]-L-lysine (broad spectrum of activity in removing SAMP1/2 from diverse proteins. HvJAMM1 is unable to hydrolyze bovine serum albumin, hemoglobin, creatine phosphokinase, carbonic anhydrase, beta-amylase or cytochrome c. Long-term incubation with the enzyme has little if any impact on the level or length of these proteins) [Haloferax volcanii, Haloferax volcanii DSM 3757]; N6-SAMP2-[protein]-L-lysine + H2O -> SAMP2 + [protein]-L-lysine (broad spectrum of activity in removing SAMP1/2 from diverse proteins. HvJAMM1 is unable to hydrolyze bovine serum albumin, hemoglobin, creatine phosphokinase, carbonic anhydrase, beta-amylase or cytochrome c. Long-term incubation with the enzyme has little if any impact on the level or length of these proteins) [Haloferax volcanii, Haloferax volcanii DSM 3757]
Metals and ions: relatively insensitive to PMSF [Haloferax volcanii]; NaCl (optimal activity at NaCl concentrations of 0.72 M. Little to no activity at low concentrations of salt (150 mM NaCl)) [Haloferax volcanii]; Zn2+ (addition of excess Zn2+ restores the activity of the enzyme activated by N,N,N',N'-tetrakis(2-pyridylmethyl)ethylenediamine, while addition of Fe2+, Cu2+ and Ni2+ do not reactivate the enzyme. Metal content analysis reveals that wild-type enzyme coordinates a Zn2+ atom, while HvJAMM1 H90Q, H88N and S98A variants are significantly reduced in Zn2+ content. Among the variants, H90Q and H88N have the most pronounced effect, reducing the mol/mol of protein content from nearly 1 in wild type to less than 0.05 in the variant proteins. The D101E mutation does not significantly alter the Zn2+ content of the enzyme) [Haloferax volcanii]
Inhibitors (-): 1,10-phenanthroline (inhibits at a molar ratio of inhibitor to enzyme of 50:1) [Haloferax volcanii]; EDTA [Haloferax volcanii]; relatively insensitive to PMSF [Haloferax volcanii]; N,N,N',N'-tetrakis(2-pyridylmethyl)ethylenediamine (inhibits at a molar ratio of inhibitor to enzyme of 5:1. Addition of excess Zn2+ restores its activity, while addition of Fe2+, Cu2+ and Ni2+ does not reactivate the enzyme) [Haloferax volcanii]; N-ethylmaleimide (inhibits at a molar ratio of inhibitor to enzyme of 20:1) [Haloferax volcanii]
Function: metabolism (the enzyme mediates a decrease in the level of SAMP1/2 modified proteins in the cell, and this activity appears to be stimulated by heat shock) [Haloferax volcanii]; physiological function (the enzyme may reactivate molybdopterin synthase by cleaving SAMP1 from the catalytic lysine residues of MoaE) [Haloferax volcanii]
Variants: D101E (mutation does not significantly alter the Zn2+ content of the enzyme, inactive in cleavage of SAMP2 conjugates) [Haloferax volcanii]; D31S (inactive mutant enzyme) [Haloferax volcanii]; H88N (the mol Zn2+/mol of protein content from nearly 1 in wild type is reduced to less than 0.05 in the variant protein) [Haloferax volcanii]; H90Q (the mol Zn2+/mol of protein content from nearly 1 in wild type is reduced to less than 0.05 in the variant protein) [Haloferax volcanii]; S98A (mutant enzyme is significantly reduced in Zn2+ content) [Haloferax volcanii]
Subunits: monomer (1 * 16771, calculated from sequence, MALTI-TOF, the negative surface charge of the enzyme may account for the 1000 Da discrepancy between the molecular mass of the enzyme estimated by SDS-PAGE compared to its theoretical molecular mass) [Haloferax volcanii]; monomer (1 * 26000, SDS-PAGE, the negative surface charge of the enzyme may account for the 1000 Da discrepancy between the molecular mass of the enzyme estimated by SDS-PAGE compared to its theoretical molecular mass) [Haloferax volcanii]
Molecular weight: 16771 Da (1 * 16771, calculated from sequence, MALTI-TOF, the negative surface charge of the enzyme may account for the 1000 Da discrepancy between the molecular mass of the enzyme estimated by SDS-PAGE compared to its theoretical molecular mass) [Haloferax volcanii]; 22400 Da (gel filtration) [Haloferax volcanii]; 26000 Da (1 * 26000, SDS-PAGE, the negative surface charge of the enzyme may account for the 1000 Da discrepancy between the molecular mass of the enzyme estimated by SDS-PAGE compared to its theoretical molecular mass) [Haloferax volcanii]
pH optimum: 7-10 (no activity at pH 6.5 and below) [Haloferax volcanii]
Temperature optimum: 45-50 °C [Haloferax volcanii]
Temperature range: 20-60 °C (not active at 70°C) [Haloferax volcanii]
Cloning: expression in Escherichia coli [Haloferax volcanii]
Names used: HvJAMM1 [Haloferax volcanii]; HVO_2505 (locus name) [Haloferax volcanii]

Cao, S.; Hepowit, N.; Maupin-Furlow, J.A. Ubiquitin-like protein SAMP1 and JAMM/MPN+ metalloprotease HvJAMM1 constitute a system for reversible regulation of metabolic enzyme activity in archaea (2015), PLoS ONE, 10, e0128399.
Organisms: Haloferax volcanii, Haloferax volcanii DSM 3757
Protein: HVO_2505 (D4GTS4) [Haloferax volcanii, Haloferax volcanii DSM 3757]
Substrates and products: N6-[SAMP1]-[MoaE]-L-lysine + H2O -> [MoaE]-L-lysine + SAMP1 (MoaE, i.e. molybdopterin synthase large subunit homolog. Residue K240 of MoaE is isopeptide-linked to SAMP1) [Haloferax volcanii, Haloferax volcanii DSM 3757]
Function: physiological function (molybdopterin synthase activity is inhibited by covalent linkage of SAMP1 to the large subunit (MoaE) of MPT synthase. Metalloprotease JAMM1 cleaves the covalently linked inactive form of SAMP1-MoaE to the free functional individual SAMP1 and MoaE subunits of molybdopterin synthase) [Haloferax volcanii]

Varga, S.; Pathare, G.R.; Baka, E.; Boicu, M.; Kriszt, B.; Szekacs, A.; Zinzula, L.; Kukolya, J.; Nagy, I. Enhancing recombinant protein solubility with ubiquitin-like small archeal modifying protein fusion partners (2015), J. Microbiol. Methods, 118, 113-122 .
Organisms: Haloferax volcanii, Haloferax volcanii ATCC 29605
Protein: HVO_2505 (D4GTS4) [Haloferax volcanii, Haloferax volcanii ATCC 29605]
Substrates and products: an N6-[small archaeal modifier protein]-[protein]-L-lysine + H2O -> a [protein]-L-lysine + a small archaeal modifier protein (Hvo_2505 mixed with Ta0895_VSGG-Ta0547 results cleavage products at 18 kDa (Ta0547) and 14 kDa (Ta0895_VSGG). Hvo_2505 is active at 24°C, 37°C and 48°C cleaving a substantial percentage of Ta0895_VAGG-ScRpn11 and Ta0895_VSGG-Ta0547. No cleavage activity is detected at lower (10°C) temperature. Inactive on Ta1019-ScRpn11 and Mbur_1415-ScRpn11 fusion protein substrates) [Haloferax volcanii, Haloferax volcanii ATCC 29605]
Temperature optimum: 24-48 °C (the enzyme is active at 24°C, 37°C and 48°C cleaving a substantial percentage of Ta0895_VAGG-ScRpn11 and Ta0895_VSGG-Ta0547, but no cleavage activity is detected at lower (10°C) temperature) [Haloferax volcanii]
Cloning: expression in Escherichia coli [Haloferax volcanii]
Names used: HVO_2505 [Haloferax volcanii]; JAMM protease [Haloferax volcanii]